dihydrodaizein racemase
KEGG ortholog K26175
Symbol: ddrc
EC: 5.1.-.-

[Reactions catalysed]
(R)-Dihydrodaidzein <=> (S)-Dihydrodaidzein (R13055)

[Pathways]
Degradation of flavonoids (map00946)
Metabolic pathways (map01100)

[Modules]
Equol biosynthesis, daidzein => equol (M00966)

[References]
Shimada Y et al. Identification of a novel dihydrodaidzein racemase essential for biosynthesis of equol from daidzein in Lactococcus sp. strain 20-92. Appl Environ Microbiol 78:4902-7 (2012) doi:10.1128/AEM.00410-12
